Organism: Homo sapiens

Ligands in cell-cell communication lists:
- Dehydroepiandrosterone sulfate: listed by MEBOCOST, MetaLinksDB; metabolite receptor; metabolite activation
- 17-Epiestriol: listed by MetaLinksDB; metabolite binding; score 393
- 17-Hydroxyprogesterone: listed by MetaLinksDB; metabolite binding; score 443
- 17a-Ethynylestradiol: listed by MetaLinksDB; metabolite binding; score 230
- 5b-Dihydrotestosterone: listed by MetaLinksDB; metabolite binding; score 212
- 9-cis-Retinoic acid: listed by MetaLinksDB; metabolite binding; score 370
- Aldosterone: listed by MetaLinksDB; metabolite binding; score 411
- Androstanedione: listed by MetaLinksDB; metabolite binding; score 290
- Androstenedione: listed by MetaLinksDB; metabolite binding; score 284
- Androstenol: listed by MetaLinksDB; metabolite binding; score 487; score 438
- Bexarotene: listed by MetaLinksDB; metabolite binding; score 274
- Budesonide: listed by MetaLinksDB; metabolite binding; score 322
- Calcitriol: listed by MetaLinksDB; metabolite binding; score 578
- Calcium: listed by MetaLinksDB; metabolite binding; score 800; score 818
- Cholic acid: listed by MetaLinksDB; metabolite binding; score 388
- Crustecdysone: listed by MetaLinksDB; metabolite binding; score 334
- DHEAS (made or released through SULT1A1): listed by CellChatDB v2; DHEAS signalling; non-protein signaling
- DHEAS (made or released through SULT1E1): listed by CellChatDB v2; DHEAS signalling; non-protein signaling
- DHEAS (made or released through SULT2A1): listed by CellChatDB v2; DHEAS signalling; non-protein signaling
- DHEAsulfate (made or released through SULT1A1): listed by CellPhoneDB v5; Signaling by Dehydroepiandrosterone; ligand-receptor
- DHEAsulfate (made or released through SULT1E1): listed by CellPhoneDB v5; Signaling by Dehydroepiandrosterone; ligand-receptor
- DHEAsulfate (made or released through SULT2A1): listed by CellPhoneDB v5; Signaling by Dehydroepiandrosterone; ligand-receptor
- Danazol: listed by MetaLinksDB; metabolite binding; score 347
- Desoximetasone: listed by MetaLinksDB; metabolite binding; score 389
- Dexamethasone: listed by MetaLinksDB; metabolite binding; score 388
- Dihydrotestosterone: listed by MetaLinksDB; metabolite binding; score 436
- Eicosapentaenoic acid: listed by MetaLinksDB; metabolite binding; score 958; metabolite activation
- Epitestosterone: listed by MetaLinksDB; metabolite binding; score 291
- Estradiol: listed by MetaLinksDB; metabolite binding; score 442
- Ethynodiol Diacetate: listed by MetaLinksDB; metabolite binding; score 351
- Flunisolide: listed by MetaLinksDB; metabolite binding; score 294
- Fluocinonide: listed by MetaLinksDB; metabolite binding; score 437
- Fluorometholone: listed by MetaLinksDB; metabolite binding; score 249
- Flurandrenolide: listed by MetaLinksDB; metabolite binding; score 346
- Fluticasone propionate: listed by MetaLinksDB; metabolite binding; score 385
- Glycerol: listed by MetaLinksDB; metabolite binding; score 824
- Indomethacin: listed by MetaLinksDB; metabolite inhibition; score 742
- Isoursodeoxycholic acid: listed by MetaLinksDB; metabolite binding; score 393
- Liothyronine: listed by MetaLinksDB; metabolite binding; score 335
- Lithocholic acid: listed by MetaLinksDB; metabolite binding; score 518
- Methyltestosterone: listed by MetaLinksDB; metabolite binding; score 352
- Mifepristone: listed by MetaLinksDB; metabolite binding; score 572
- Nandrolone: listed by MetaLinksDB; metabolite binding; score 363
- Norethindrone: listed by MetaLinksDB; metabolite binding; score 446
- Oleic acid: listed by MetaLinksDB; metabolite binding; score 551
- PA(16:0/16:0): listed by MetaLinksDB; metabolite binding; score 484
- Prednisolone: listed by MetaLinksDB; metabolite binding; score 306
- Progesterone: listed by MetaLinksDB; metabolite binding; score 494
- SULT1A1 (Sulfotransferase 1A1): listed by OmniPath ligrecextra
- SULT1E1 (Sulfotransferase 1E1): listed by OmniPath ligrecextra
- SULT2A1 (Sulfotransferase 2A1): listed by OmniPath ligrecextra
- Spironolactone: listed by MetaLinksDB; metabolite binding; score 227
- Stanozolol: listed by MetaLinksDB; metabolite binding; score 301
- Testosterone: listed by MetaLinksDB; metabolite binding; score 369
- Testosterone Propionate: listed by MetaLinksDB; metabolite binding; score 310
- all-trans-Retinoic acid: listed by MetaLinksDB; metabolite activation; metabolite binding; score 469
- gamma-Linolenic acid: listed by MetaLinksDB; metabolite binding; score 315

Receptor: PPARD
Protein name: Peroxisome proliferator-activated receptor delta